N(alpha),N(alpha)-dimethyl-L-tryptophan + S-adenosyl-L-methionine = N(alpha),N(alpha),N(alpha)-trimethyl-L-tryptophan + S-adenosyl-L-homocysteine + H(+)
Rhea reaction RHEA:80851

Left side:
- N(alpha),N(alpha)-dimethyl-L-tryptophan [Nα,Nα-dimethyl-L-tryptophan zwitterion]: CHEBI:231710; formula C13H16N2O2, charge 0; SMILES C[NH+](C)[C@@H](Cc1c[nH]c2ccccc12)C(=O)[O-]
- S-adenosyl-L-methionine [S-adenosyl-L-methionine zwitterion]: CHEBI:59789; formula C15H23N6O5S, charge 1; SMILES C[S+](CC[C@H]([NH3+])C(=O)[O-])C[C@H]1O[C@@H](n2cnc3c(N)ncnc32)[C@H](O)[C@@H]1O
Right side:
- N(alpha),N(alpha),N(alpha)-trimethyl-L-tryptophan [hypaphorine]: CHEBI:5832; formula C14H18N2O2, charge 0; SMILES C[N+](C)(C)[C@@H](Cc1c[nH]c2ccccc12)C(=O)[O-]
- S-adenosyl-L-homocysteine [S-adenosyl-L-homocysteine zwitterion]: CHEBI:57856; formula C14H20N6O5S, charge 0; SMILES Nc1ncnc2c1ncn2[C@@H]1O[C@H](CSCC[C@H]([NH3+])C(=O)[O-])[C@@H](O)[C@H]1O
- H(+) [hydron]: CHEBI:15378; formula H, charge 1; SMILES [H+]
Reaction SMILES (left to right): C[NH+](C)[C@@H](CC1=CNC2=C1C=CC=C2)C(=O)[O-].C[S+](CC[C@H]([NH3+])C(=O)[O-])C[C@H]1O[C@@H](N2C=NC3=C2N=CN=C3N)[C@H](O)[C@@H]1O>>C[N+](C)(C)[C@@H](CC1=CNC2=C1C=CC=C2)C(=O)[O-].NC1=NC=NC2=C1N=CN2[C@@H]1O[C@H](CSCC[C@H]([NH3+])C(=O)[O-])[C@@H](O)[C@H]1O.[H+]
Status: approved, chemically balanced.

Enzymes curated in Swiss-Prot (1 proteins, 1 organisms):
- Psilocybe serbica: trpM, L-tryptophan methyltransferase trpM (A0A346RP51; physiological direction left-to-right; experimental; PMID:30098085)

Literature: PMID:30098085
